# Tinlarebant (USAN)
KEGG drug D12351

## Properties
Formula: C21H21F5N4O2
Exact mass: 456.1585
Mol weight: 456.41

## Efficacy
Optic nerve disease treatment, Retinol binding protein 4 antagonist

## Targets
RBP4

## Classification
Target-based classification of drugs > Not elsewhere classified > Organismal systems > Sensory system > RBP4

## Comment
Treatment of macular degeneration (AMD); Stargardt disease

## Cross-references
CAS: 1821327-95-0
PubChem: 497620764
